Tetrahydrofolate interconversion in Salmonella paratyphi C (strain RKS4594)

Class: One-carbon metabolism

Member: Bifunctional protein FolD, gene folD (SPC_0556), UniProt C0PVJ3, EC 1.5.1.5, 3.5.4.9
  (6R)-5,10-methylene-5,6,7,8-tetrahydrofolate + NADP(+) = (6R)-5,10-methenyltetrahydrofolate + NADPH [RHEA:22812]
  (6R)-5,10-methenyltetrahydrofolate + H2O = (6R)-10-formyltetrahydrofolate + H(+) [RHEA:23700]
  Function: Catalyzes the oxidation of 5,10-methylenetetrahydrofolate to 5,10-methenyltetrahydrofolate and then the hydrolysis of 5,10-methenyltetrahydrofolate to 10-formyltetrahydrofolate.
  Evidence for the pathway: by sequence model
Member: Serine hydroxymethyltransferase, gene glyA (SPC_1096), UniProt C0PYJ5, EC 2.1.2.1
  (6R)-5,10-methylene-5,6,7,8-tetrahydrofolate + glycine + H2O = (6S)-5,6,7,8-tetrahydrofolate + L-serine [RHEA:15481]
  Cofactors: pyridoxal 5'-phosphate
  Location: Cytoplasm
  Evidence for the pathway: by sequence model
